Signaling network structure predicted by GA (upper) and the true underlying structure (lower) in the case of Leukocyte transendothelial migration pathway
Network inference through synergistic subnetwork evolution. Lipi Acharya, et al. EURASIP J Bioinform Syst Biol. 2015 Dec;2015:12. PMC4662719, F7

The signaling network structure predicted by GA (upper) and the true underlying structure (lower) in the case of Leukocyte transendothelial migration pathway. Solid edges with solid arrows represent true positives and dashed edges with solid arrows correspond to false positives
